Organism: Saccharomyces cerevisiae S288C
Source: YHTP2008, clusters from affinity purification and mass spectrometry

Subunits:
1. HDA1
2. HDA2
3. HDA3

Related known complex: HDA1 Complex

Complex: High-throughput cluster 186